# Vesicular acetylcholine transporter (gene SLC18A3, UniProt Q16572, HMDBP11999, locus 10q11.2); also called VAChT, Solute carrier family 18 member 3

Organism: Homo sapiens
Specific function: Involved in acetylcholine transport into synaptic vesicles.

## Pathways
Cholinergic synapse (map04725); Synaptic vesicle cycle (map04721)

## Gene Ontology
Biological process: acetylcholine transport; neurotransmitter secretion
Cellular component: clathrin-sculpted acetylcholine transport vesicle membrane; AP-2 adaptor complex; AP-1 adaptor complex; synaptic vesicle; integral to plasma membrane; axon terminus
Molecular function: acetylcholine transmembrane transporter activity; acetylcholine binding